MNXR120240: enoyl-[acyl-carrier-protein] reductase (NADH)

Reaction: NADH + a (2E,5Z)-tetradeca-2,5-dienoyl-[acp] + H(+) = a (5Z)-tetradec-5-enoyl-[acp] + NAD(+)
Mass and charge balanced.
Compounds:
- NADH (MNXM10; chebi:57945), C21H27N7O14P2, charge -2, SMILES NC(=O)C1=CN([C@@H]2O[C@H](COP(=O)([O-])OP(=O)([O-])OC[C@H]3O[C@@H](N4C=NC5=C4N=CN=C5N)[C@H](O)[C@@H]3O)[C@@H](O)[C@H]2O)C=CC1
- a (2E,5Z)-tetradeca-2,5-dienoyl-[acp] (MNXM147899; metacycM:2E-5Z-tetradeca-2-5-dienoyl-ACPs), C28H47N3O9PS*2, charge -1, SMILES [*]N[C@@H](COP(=O)([O-])OCC(C)(C)[C@@H](O)C(=O)NCCC(=O)NCCSC(=O)/C=C/C/C=C\CCCCCCCC)C([*])=O
- H(+) (MNXM1; mnx:PROTON), H, charge 1, SMILES [H+]
- a (5Z)-tetradec-5-enoyl-[acp] (MNXM147907; metacycM:5Z-tetradec-5-enoyl-ACPs), C28H49N3O9PS*2, charge -1, SMILES [*]N[C@@H](COP(=O)([O-])OCC(C)(C)[C@@H](O)C(=O)NCCC(=O)NCCSC(=O)CCC/C=C\CCCCCCCC)C([*])=O
- NAD(+) (MNXM8; chebi:57540), C21H26N7O14P2, charge -1, SMILES NC(=O)C1=CC=C[N+]([C@@H]2O[C@H](COP(=O)([O-])OP(=O)([O-])OC[C@H]3O[C@@H](N4C=NC5=C4N=CN=C5N)[C@H](O)[C@@H]3O)[C@@H](O)[C@H]2O)=C1
EC numbers: 1.3.1.9 (enoyl-[acyl-carrier-protein] reductase (NADH))

The same reaction in each source database:
- MetaCyc RXN-16620: a (5Z)-tetradec-5-enoyl-[acp] + NAD+ <= a (2E,5Z)-tetradeca-2,5-dienoyl-[acp] + NADH + H+
- ModelSEED rxn45997: NAD + 5Z-tetradec-5-enoyl-ACPs = NADH + H+ + 2E-5Z-tetradeca-2-5-dienoyl-ACPs
